ATP + CoA + Citric acid = ADP + Acetyl-CoA + Oxaloacetic acid + Orthophosphate ( Citrate cycle )

Organism: Homo sapiens
Source: INOH (Pathway Commons 12) MI0022087

Steps:

Step 1: Transference
Equation: CoA + ATP + Citric acid <=> ADP + Oxaloacetic acid + Acetyl-CoA + Orthophosphate
Location: cell
Enzyme or catalyst: ACLY
Where:
  CoA = coenzyme A
Follows, from another pathway: Citric acid = Isocitric acid ( Citrate cycle ); Citric acid = cis-Aconitic acid + H2O ( Citrate cycle ); GTP + Oxaloacetic acid = GDP + Phosphoenol-pyruvic acid + CO2 ( Citrate cycle ); ATP + Pyruvic acid + CO2 + H2O = ADP + Oxaloacetic acid + Orthophosphate ( Citrate cycle ); NAD+ + (S)-Malic acid = NADH + Oxaloacetic acid ( Citrate cycle )

Members (1): ACLY